MNXR172344: meprin A

Reaction: Ser-Pro-Phe-Arg (MNXM1099783) + Ac-Arg-Pro-Pro-Gly-Phe (MNXM1099805) = Ac-Arg-Pro-Pro-Gly-Phe-Ser-Pro-Phe-Arg (MNXM1099806) + H2O (WATER)
Not balanced or not checked.
Compounds:
- Ser-Pro-Phe-Arg (MNXM1099783; sabiorkM:30286)
- Ac-Arg-Pro-Pro-Gly-Phe (MNXM1099805; sabiorkM:30312)
- Ac-Arg-Pro-Pro-Gly-Phe-Ser-Pro-Phe-Arg (MNXM1099806; sabiorkM:30313)
- H2O (WATER; mnx:WATER), H2O, charge 0, SMILES [H]O[H]
EC numbers: 3.4.24.18 (meprin A)

The same reaction in each source database:
- SABIO-RK 14485: H2O + Ac-Arg-Pro-Pro-Gly-Phe-Ser-Pro-Phe-Arg = Ser-Pro-Phe-Arg + Ac-Arg-Pro-Pro-Gly-Phe
